Pathway: glycine biosynthesis
Organism: Coprothermobacter proteolyticus (strain ATCC 35245 / DSM 5265 / OCM 4 / BT)

Class: Amino-acid biosynthesis

Sub-pathway: glycine from L-serine
Step 1 of 1: Serine hydroxymethyltransferase, gene glyA (COPRO5265_0715), UniProt B5Y8G6, EC 2.1.2.1
  (6R)-5,10-methylene-5,6,7,8-tetrahydrofolate + glycine + H2O = (6S)-5,6,7,8-tetrahydrofolate + L-serine [RHEA:15481]
  Cofactors: pyridoxal 5'-phosphate
  Location: Cytoplasm
  Evidence for the pathway: by sequence model
